MNXR120148: reaction in the MetaNetX namespace

Reaction: N-acetyl-D-galactosamine (MNXM1105933) + 4-deoxy-L-threo-hex-4-enopyranuronate (MNXM729034) = 4-deoxy-beta-D-gluc-4-enuronosyl-(1,4)-N-acetyl-D-galactosamine (MNXM148658) + H2O (WATER)
Mass and charge balanced.
Compounds:
- N-acetyl-D-galactosamine (MNXM1105933; chebi:28037), C8H15NO6, charge 0, SMILES CC(=O)N[C@H]1C(O)O[C@H](CO)[C@H](O)[C@@H]1O
- 4-deoxy-L-threo-hex-4-enopyranuronate (MNXM729034; chebi:195277), C6H7O6, charge -1, SMILES O=C([O-])C1=C[C@H](O)[C@@H](O)C(O)O1
- 4-deoxy-beta-D-gluc-4-enuronosyl-(1,4)-N-acetyl-D-galactosamine (MNXM148658; metacycM:CPD-17755), C14H20NO11, charge -1, SMILES CC(=O)N[C@H]1C(O)O[C@H](CO)[C@H](O[C@@H]2OC(C(=O)[O-])=C[C@H](O)[C@H]2O)[C@@H]1O
- H2O (WATER; mnx:WATER), H2O, charge 0, SMILES [H]O[H]
EC numbers: 3.2.1

The same reaction in each source database:
- MetaCyc RXN-16510: 4-deoxy-beta-D-gluc-4-enuronosyl-(1,4)-N-acetyl-D-galactosamine + H2O => 4-deoxy-L-threo-hex-4-enopyranuronate + N-acetyl-D-galactosamine
- ModelSEED rxn41826: H2O + 4-(4-deoxy-alpha-L-threo-hex-4-enopyranosyluronic acid)-2-acetamido-2-deoxy-D-galactose = 5-Dehydro-4-deoxy-D-glucuronate + N-acetyl-D-galactosamine
